Pathway figure: Recruitment of HSCs in CML niche requires TGF-beta1 activated PI3K/Akt/NFKB/MMP9 signaling pathway
Paper: Molecular biological characteristics of the recruitment of hematopoietic stem cells from bone marrow niche in chronic myeloid leukemia. Biao Zhu, et al. Int J Clin Exp Pathol. 2015;8(10):12595-12607. PMC4680395, Figure 4
Possible Homo sapiens genes, matched automatically to the figure's text: PIK3R3, FUT1, PIK3CD, PIK3CG, SART3, TGFBI, NFKB2, AKT2, RELA, MMP9, PIK3CB, PIK3R6, AKT1, RELB, NFKB1, PIK3CA, AKT3, REL, PIK3R4, PIK3R5

Caption: Recruitment of HSCs in CML niche requires TGF-beta1 activated PI3K/Akt/NF-κB/MMP9 signaling pathway. Under steady state conditions quiescent c-kit+ HSCs reside in a niche in close contact with stromal cells. Membrane-bound cytokines, such as mKitL and mICAM-1 not only convey survival signals, but support the adhesion of stem cells to the stroma. CML specific oncogene induced TGF-beta1 activated PI3K/Akt/NF-κB/MMP9 signaling pathway resulting in the release of s-KitL and s-ICAM-1, enhanced recruitment and mobilization of tumor stem cells to the peripheral circulation.
